# dyslexia-associated protein KIAA0319
KEGG ortholog K24403
Symbol: KIAA0319, AAVR

[Diseases]
Dyslexia (H01899)

[Functional classification]
KEGG Orthology (KO) > Brite Hierarchies > Protein families: genetic information processing > Membrane trafficking
Membrane trafficking > Endocytosis > Clathrin-mediated endocytosis > Others

[Genes in model organisms]
Homo sapiens (human): KIAA0319
Mus musculus (house mouse): D130043K22Rik
Rattus norvegicus (rat): Kiaa0319
Danio rerio (zebrafish): kiaa0319

[References]
Paracchini S et al. The chromosome 6p22 haplotype associated with dyslexia reduces the expression of KIAA0319, a novel gene involved in neuronal migration. Hum Mol Genet 15:1659-66 (2006) doi:10.1093/hmg/ddl089
